# MAD2L2 mutation
KEGG variant 10459v1, Homo sapiens
Type: Loss of function
Gene: MAD2L2  mitotic spindle assembly checkpoint protein MAD2B

[Variations]
* mutations; OmimVar: 604094

[Networks]
* Interstrand crosslink repair (nt06508)

[Diseases]
* Fanconi anemia (H00238)

[References]
* Bluteau D et al. Biallelic inactivation of REV7 is associated with Fanconi anemia. J Clin Invest 126:3580-4 (2016) PMID:27500492
